EC 1.1.1.154: ureidoglycolate dehydrogenase [NAD(P)(+)]

Other names: ureidoglycolate dehydrogenase
Class: Oxidoreductases (EC 1.-.-.-) > Acting on the CH-OH group of donors (EC 1.1.-.-) > With NAD(+) or NADP(+) as acceptor (EC 1.1.1.-)
Reaction catalysed:
- (S)-ureidoglycolate + NAD(+) = N-carbamoyl-2-oxoglycine + NADH + H(+)
- (S)-ureidoglycolate + NADP(+) = N-carbamoyl-2-oxoglycine + NADPH + H(+)
Rhea reactions: (S)-ureidoglycolate + NAD(+) = N-carbamoyl-2-oxoglycine + NADH + H(+) (RHEA:15329); (S)-ureidoglycolate + NADP(+) = N-carbamoyl-2-oxoglycine + NADPH + H(+) (RHEA:15333)
Comments:
- Involved in catabolism of purines.
- The enzyme from the bacterium Arthrobacter allantoicus can use both NAD(+) and NADP(+) with similar activity.
- cf. EC 1.1.1.350.
